Iwamoto2010 - Cell cycle reponse to DNA damage (BioModels BIOMD0000000939) (part 2 of 2)

Organism: Homo sapiens
Publication: PMID 21095219, doi:10.1016/j.biosystems.2010.11.011
Annotated as: GO:0042769

After DNA damage, cells activate p53, a tumor suppressor gene, and select a cell fate (e.g., DNA repair, cell cycle arrest, or apoptosis). Recently, a p53 oscillatory behavior was observed following DNA damage. However, the relationship between this p53 oscillation and cell-fate selection is unclear. Here, we present a novel model of the DNA damage signaling pathway that includes p53 and whole cell cycle regulation and explore the relationship between p53 oscillation and cell fate selection. The simulation run without DNA damage qualitatively realized experimentally observed data from several cell cycle regulators, indicating that our model was biologically appropriate. Moreover, the comprehensive sensitivity analysis for the proposed model was implemented by changing the values of all kinetic parameters, which revealed that the cell cycle regulation system based on the proposed model has robustness on a fluctuation of reaction rate in each process. Simulations run with four different intensities of DNA damage, i.e. Low-damage, Medium-damage, High-damage, and Excess-damage, realized cell cycle arrest in all cases. Low-damage, Medium-damage, High-damage, and Excess-damage corresponded to the DNA damage caused by 100, 200, 400, and 800 J/m(2) doses of UV-irradiation, respectively, based on expression of p21, which plays a crucial role in cell cycle arrest. In simulations run with High-damage and Excess-damage, the length of the cell cycle arrest was shortened despite the severe DNA damage, and p53 began to oscillate. Cells initiated apoptosis and were killed at 400 and 800 J/m(2) doses of UV-irradiation, corresponding to High-damage and Excess-damage, respectively. Therefore, our model indicated that the oscillatory mode of p53 profoundly affects cell fate selection.

65. R75 Cyclin A synthesis mediated by NF-Y: (nothing) => Cyclin_A
   modifier: NF-Y (raises the rate)
   rate = nuclear * Function_for_synthesis_by_modifier(k75, NF_Y)
   GO:0006412
66. R78 synthesis of ATM/ATR: (nothing) => ATM/ATR
   modifier: sig (raises the rate)
   rate = nuclear * Function_for_synthesis_by_modifier(k78, sig)
   GO:0006412
67. R79 ATM/ATR degradation: ATM/ATR => (nothing)
   rate = nuclear * k79 * ATM_ATR
68. R80 synthesis of Cdc25 mediated by E2F: (nothing) => Cdc25A_inactive
   modifier: E2F (raises the rate)
   rate = nuclear * Function_for_synthesis_by_modifier(k80, E2F)
   GO:0006412
69. R81 Cdc25 degradation mediated by Chk1: Cdc25A_inactive => (nothing)
   modifier: Chk1_active (raises the rate)
   rate = nuclear * Function_for_degradation_mass_action_modifier(k81, Cdc25A_inactive, Chk1_active)
70. R82 Cdc25 activation mediated by Cyclin E/A Cdk2 complexes: Cdc25A_inactive => Cdc25A_active
   modifiers: Cyclin_E/Cdk2_active_unphosphorylated (raises the rate), Cyclin_A/Cdk2_active (raises the rate)
   rate = nuclear * Function_for_R14(k82, Cdc25A_inactive, Cyclin_E_Cdk2_active_unphosphorylated, Cyclin_A_Cdk2_active)
71. R83 Cdc25 degradation: Cdc25A_inactive => (nothing)
   rate = nuclear * k83 * Cdc25A_inactive
72. R84 Cdc25 degradation: Cdc25A_active => (nothing)
   modifier: Chk1_active (raises the rate)
   rate = nuclear * Function_for_degradation_mass_action_modifier(k84, Cdc25A_active, Chk1_active)
73. R85 Cdc25 inactivation: Cdc25A_active => Cdc25A_inactive
   rate = nuclear * k85 * Cdc25A_active
74. R86 Cdc25 degradation: Cdc25A_active => (nothing)
   rate = nuclear * k86 * Cdc25A_active
75. R87 inactivation of Chk1: Chk1_active => Chk1_inactive
   rate = nuclear * k87 * Chk1_active
76. R88 activation of Chk1: Chk1_inactive => Chk1_active
   modifier: ATM/ATR (raises the rate)
   rate = nuclear * Function_for_synthesis_with_modifier(k88, ATM_ATR, Chk1_inactive)
77. R89 synthesis of NF-Y mediated by Cyclin A Cdk2 complex: (nothing) => NF-Y
   modifier: Cyclin_A/Cdk2_active (raises the rate)
   rate = nuclear * Function_for_synthesis_by_modifier(k89, Cyclin_A_Cdk2_active)
   GO:0006412
78. R90 NF-Y degradation: NF-Y => (nothing)
   rate = nuclear * k90 * NF_Y
79. R91 Cyclin B synthesis mediated by NF-Y: (nothing) => Cyclin_B
   modifier: NF-Y (raises the rate)
   rate = nuclear * Function_for_synthesis_by_modifier(k91, NF_Y)
   GO:0006412
80. R92 Cyclin B degradation: Cyclin_B => (nothing)
   rate = nuclear * k92 * Cyclin_B
81. R93 Cyclin B Cdk1 binding: Cyclin_B + Cdk1 => Cyclin_B/Cdk1_inactive_unphosphorylated_cytoplasm
   rate = k93 * Cyclin_B * Cdk1
   GO:0005488
82. R94 Cyclin B Cdk1 dissociation: Cyclin_B/Cdk1_inactive_unphosphorylated_cytoplasm => Cyclin_B + Cdk1
   rate = k94 * Cyclin_B_Cdk1_inactive_unphosphorylated_cytoplasm
83. R95 Cyclin B Cdk1 complex activation by dephosphorylation: Cyclin_B/Cdk1_inactive_unphosphorylated_cytoplasm => Cyclin_B_Cdk1_active_phosphorylated_cytoplasm
   modifiers: Cdc25C_active (raises the rate), Cdc25C_Ps216_phosphorylated_active (raises the rate)
   rate = Function_for_R14(k95, Cyclin_B_Cdk1_inactive_unphosphorylated_cytoplasm, Cdc25C_active, Cdc25C_Ps216_phosphorylated_active)
   GO:0016311
84. R96 Cyclin B Cdk1 complex phosphorylation_ inactivation: Cyclin_B_Cdk1_active_phosphorylated_cytoplasm => Cyclin_B/Cdk1_inactive_unphosphorylated_cytoplasm
   rate = cytoplasm * k96 * Cyclin_B_Cdk1_active_phosphorylated_cytoplasm
   GO:0016310
85. R97 Cyclin B degradation by APC Cdc20/Cdh1: Cyclin_B/Cdk1_inactive_unphosphorylated_cytoplasm => Cdk1
   modifiers: APC/Ccdc20_active (raises the rate), APC/Ccdh1_active (raises the rate)
   rate = Function_for_R14(k97, Cyclin_B_Cdk1_inactive_unphosphorylated_cytoplasm, APC_Ccdc20_active, APC_Ccdh1_active)
86. R98 Cyclin B degradation: Cyclin_B_Cdk1_active_phosphorylated_cytoplasm => Cdk1
   modifiers: APC/Ccdc20_active (raises the rate), APC/Ccdh1_active (raises the rate)
   rate = Function_for_R14(k98, Cyclin_B_Cdk1_active_phosphorylated_cytoplasm, APC_Ccdc20_active, APC_Ccdh1_active)
87. R99 synthesis of Wee1: (nothing) => Wee1
   rate = nuclear * Constant_flux__irreversible(k99)
   GO:0006412
88. R100 phosphorylation of wee1: Wee1 => Wee1_phosphorylated
   modifier: Cyclin_B/Cdk1_nuclear (raises the rate)
   rate = nuclear * Function_for_synthesis_with_modifier(k100, Cyclin_B_Cdk1_nuclear, Wee1)
   GO:0016310
89. R101 dephosphorylation of wee1: Wee1_phosphorylated => Wee1
   rate = nuclear * k101 * Wee1_phosphorylated
   GO:0016311
90. R102 degradation of wee1: Wee1_phosphorylated => (nothing)
   rate = nuclear * k102 * Wee1_phosphorylated
91. R103 p21 binding to Cyclin B Cdk1 complex: Cyclin_B/Cdk1_nuclear + p21 => p21/CyclinB/Cdk1
   rate = nuclear * k103 * Cyclin_B_Cdk1_nuclear * p21
   GO:0005488
92. R104 p21 dissociation to Cyclin B Cdk1 complex: p21/CyclinB/Cdk1 => p21 + Cyclin_B/Cdk1_nuclear
   rate = nuclear * k104 * p21_CyclinB_Cdk1
93. R105 synthesis of iB-Myb mediated by E2F: (nothing) => B-Myb_inactive
   modifier: E2F (raises the rate)
   rate = nuclear * Function_for_synthesis_by_modifier(k105, E2F)
   NCIT:C61408
94. R106 activation of B-Myb by Cyclin A Cdk2 complex: B-Myb_inactive => B-Myb_active
   modifier: Cyclin_A/Cdk2_active (raises the rate)
   rate = nuclear * Function_for_degradation_mass_action_modifier(k106, B_Myb_inactive, Cyclin_A_Cdk2_active)
95. R107 degradation of B-Myb: B-Myb_active => (nothing)
   rate = nuclear * k107 * B_Myb_active
96. R108 synthesis of Cdc25: (nothing) => Cdc25C_inactive
   rate = nuclear * Constant_flux__irreversible(k108)
   GO:0006412
97. R109 inactivation of Cdc25: Cdc25C_active => Cdc25C_inactive
   rate = nuclear * k109 * Cdc25C_active
98. R110 activation of Cdc25 mediated by cyclin B Cdk1 complex: Cdc25C_inactive => Cdc25C_active
   modifiers: Cyclin_B_Cdk1_active_phosphorylated_cytoplasm (raises the rate), Cyclin_B/Cdk1_nuclear (raises the rate)
   rate = Function_for_R14(k110, Cdc25C_inactive, Cyclin_B_Cdk1_active_phosphorylated_cytoplasm, Cyclin_B_Cdk1_nuclear)
99. R111 phosphorylation of Cdc25 mediated by Chk1: Cdc25C_inactive => Cdc25C_Ps216_phosphorylated_inactive
   modifier: Chk1_active (raises the rate)
   rate = nuclear * Function_for_synthesis_with_modifier(k111, Chk1_active, Cdc25C_inactive)
   GO:0016310
100. R112 dephosphorylation of Cdc25: Cdc25C_Ps216_phosphorylated_active => Cdc25C_active
   rate = nuclear * k112 * Cdc25C_Ps216_phosphorylated_active
   GO:0016311
101. R113 phosphorylation of Cdc25 mediated by Chk1: Cdc25C_active => Cdc25C_Ps216_phosphorylated_active
   modifier: Chk1_active (raises the rate)
   rate = nuclear * Function_for_synthesis_with_modifier(k113, Chk1_active, Cdc25C_active)
   GO:0016310
102. R114 degradation of Cdc25: Cdc25C_active => (nothing)
   rate = nuclear * k114 * Cdc25C_active
103. R115 inactivation of Cdc25: Cdc25C_Ps216_phosphorylated_active => Cdc25C_Ps216_phosphorylated_inactive
   rate = nuclear * k115 * Cdc25C_Ps216_phosphorylated_active
104. R116 activation of Cdc25 mediated by Cyclin B Cdk1: Cdc25C_Ps216_phosphorylated_inactive => Cdc25C_Ps216_phosphorylated_active
   modifiers: Cyclin_B_Cdk1_active_phosphorylated_cytoplasm (raises the rate), Cyclin_B/Cdk1_nuclear (raises the rate)
   rate = Function_for_R14(k116, Cdc25C_Ps216_phosphorylated_inactive, Cyclin_B_Cdk1_active_phosphorylated_cytoplasm, Cyclin_B_Cdk1_nuclear)
105. R117 synthesis of 14_3_3_sigma: (nothing) => _14_3_3_sigma
   rate = nuclear * Constant_flux__irreversible(k117)
   GO:0006412
106. R118 synthesis of 14_3_3_sigma mediated by p53: (nothing) => _14_3_3_sigma
   modifier: p53 (raises the rate)
   rate = nuclear * Function_for_synthesis_by_modifier(k118, p53)
   GO:0006412
107. R119 degradation of 14_3_3_sigma: _14_3_3_sigma => (nothing)
   rate = nuclear * k119 * _14_3_3_sigma
108. R120 Binding of Cdc25 to 14-3-3: Cdc25C_Ps216_phosphorylated_inactive + _14_3_3_sigma => _14_3_3_sigma_iCdc25C_PS216_phosphorylated
   rate = nuclear * k120 * Cdc25C_Ps216_phosphorylated_inactive * _14_3_3_sigma
   GO:0005488
109. R121 Degradation of Cdc25 14_3_3_sigma complex: _14_3_3_sigma_iCdc25C_PS216_phosphorylated => (nothing)
   rate = nuclear * k121 * _14_3_3_sigma_iCdc25C_PS216_phosphorylated
110. R122 Inactivation of APC/C_Cdc20: APC/Ccdc20_active => APC/Ccdc20_inactive
   modifier: APC/Ccdh1_active (raises the rate)
   rate = nuclear * Function_for_synthesis_with_modifier(k122, APC_Ccdh1_active, APC_Ccdc20_active)
111. R123 Activation of APC/C_Cdc20: APC/Ccdc20_inactive => APC/Ccdc20_active
   modifier: Cyclin_B/Cdk1_nuclear (raises the rate)
   rate = nuclear * Function_for_synthesis_with_modifier(k123, Cyclin_B_Cdk1_nuclear, APC_Ccdc20_inactive)
112. R124 Inactivation of APC/C_Cdh1: APC/Ccdh1_active => APC/Ccdh1_inactive
   modifiers: Cyclin_B/Cdk1_nuclear (raises the rate), Cyclin_A/Cdk2_active (raises the rate)
   rate = nuclear * Function_for_R14(k124, APC_Ccdh1_active, Cyclin_B_Cdk1_nuclear, Cyclin_A_Cdk2_active)
113. R125 Activation of APC/C_Cdh1: APC/Ccdh1_inactive => APC/Ccdh1_active
   rate = nuclear * k125 * APC_Ccdh1_inactive
114. R126 Degradation of Cyclin A mediated by APC_C_Cdc20: Cyclin_A => (nothing)
   modifier: APC/Ccdc20_active (raises the rate)
   rate = nuclear * Function_for_degradation_mass_action_modifier(k126, Cyclin_A, APC_Ccdc20_active)
115. R127 Degradation of Cyclin A  mediated by APC_C_Cdh1: Cyclin_A => (nothing)
   modifier: APC/Ccdh1_active (raises the rate)
   rate = nuclear * Function_for_degradation_mass_action_modifier(k127, Cyclin_A, APC_Ccdh1_active)
116. R128 Degradation of Cyclin B mediated by APC_C_Cdc20: Cyclin_B => (nothing)
   modifier: APC/Ccdc20_active (raises the rate)
   rate = nuclear * Function_for_degradation_mass_action_modifier(k128, Cyclin_B, APC_Ccdc20_active)
117. R129 Degradation of Cyclin B  mediated by APC_C_Cdh1: Cyclin_B => (nothing)
   modifier: APC/Ccdh1_active (raises the rate)
   rate = nuclear * Function_for_degradation_mass_action_modifier(k129, Cyclin_B, APC_Ccdh1_active)
118. R130 Synthesis of Cyclin A mediated by E2F: (nothing) => Cyclin_A
   modifier: E2F (raises the rate)
   rate = nuclear * Function_for_synthesis_by_modifier(k130, E2F)
   GO:0006412
119. R131 translocation of Cyclin B Cdk1 complex for cytoplasm to nuclear: Cyclin_B_Cdk1_active_phosphorylated_cytoplasm => Cyclin_B/Cdk1_nuclear
   rate = Function_for_R17(k131, Cyclin_B_Cdk1_active_phosphorylated_cytoplasm)
   NCIT:C89777
120. R132 translocation of Cyclin B Cdk1 complex for cytoplasm to nuclear: Cyclin_B/Cdk1_nuclear => Cyclin_B_Cdk1_active_phosphorylated_cytoplasm
   rate = k132 * Cyclin_B_Cdk1_nuclear
   NCIT:C89777
121. R133 inactivation of Cyclin B Cdk1: Cyclin_B/Cdk1_nuclear => Cyclin_B/Cdk1_nuclear_inactive
   modifier: Wee1 (raises the rate)
   rate = nuclear * Function_for_synthesis_with_modifier(k133, Wee1, Cyclin_B_Cdk1_nuclear)
122. R134 Activation of cyclin B Cdk1: Cyclin_B/Cdk1_nuclear_inactive => Cyclin_B/Cdk1_nuclear
   modifiers: Cdc25C_active (raises the rate), Cdc25C_Ps216_phosphorylated_active (raises the rate)
   rate = nuclear * Function_for_R14(k134, Cyclin_B_Cdk1_nuclear_inactive, Cdc25C_active, Cdc25C_Ps216_phosphorylated_active)
123. R135 degradation of cyclin B cdk1: Cyclin_B/Cdk1_nuclear => (nothing)
   modifier: APC/Ccdc20_active (raises the rate)
   rate = nuclear * Function_for_degradation_mass_action_modifier(k135, Cyclin_B_Cdk1_nuclear, APC_Ccdc20_active)
124. R136 degradation of cyclin B cdk1: Cyclin_B/Cdk1_nuclear_inactive => (nothing)
   modifiers: APC/Ccdc20_active (raises the rate), APC/Ccdh1_active (raises the rate)
   rate = nuclear * Function_for_R14(k136, Cyclin_B_Cdk1_nuclear_inactive, APC_Ccdc20_active, APC_Ccdh1_active)
125. R137 degradation of cyclin B cdk1: Cyclin_B/Cdk1_nuclear => (nothing)
   modifier: APC/Ccdh1_active (raises the rate)
   rate = nuclear * Function_for_degradation_mass_action_modifier(k137, Cyclin_B_Cdk1_nuclear, APC_Ccdh1_active)
126. Rdeg p53 degradation: p53 => (nothing)
   modifiers: deg (raises the rate), Mdm2 (raises the rate)
   rate = nuclear * Function_for_Rdeg(deg, Mdm2, p53)

Rules and equations
- sig = DNA_damage_signal * exp((-k72) * time)
- deg = k76 - k74 * (sig - DNA_damage_signal * exp((-k77) * DNA_damage_signal * time))
- Cyclin_E_total = Cyclin_E + Cyclin_E_Cdk2_inactive_phosphorylated + Cyclin_E_Cdk2_active_unphosphorylated + p27_CyclinE_Cdk2 + p21_CyclinE_Cdk2
- Cyclin_A_total = Cyclin_A + Cyclin_A_Cdk2_inactive + Cyclin_A_Cdk2_active + p27_CyclinA_Cdk2 + p21_CyclinA_Cdk2 * 0 + Cdc25A_inactive * 0 + Cdc25A_active * 0
- APC_C_Cdc20_active_x20 = 20 * APC_Ccdc20_active
- Cyclin_B_total = Cyclin_B + Cyclin_B_Cdk1_inactive_unphosphorylated_cytoplasm + Cyclin_B_Cdk1_active_phosphorylated_cytoplasm

Functions
- Constant_flux__irreversible(v) = v
- Function_for_synthesis_by_modifier(k, modifier) = k * modifier
- Function_for_R17(k17, y8) = k17 * y8 * y8
- Function_for_degradation_mass_action_modifier(k, substrate, modifier) = k * substrate * modifier
- Function_for_synthesis_with_modifier(k22, modifier, substrate) = k22 * modifier * substrate
- Function_for_R41(k41, k42, Y_24) = k41 / (1 + k42 * Y_24)
- Function_for_R65(k66, Im, k65) = k66 * Im^50 / (k65^50 + Im^50)
- Function_for_R14(k14, y10, y49, y51) = k14 * y10 * (y49 + y51)
- Function_for_R51(k51, product) = k51 * product
- Function_for_R15(k15, y9, y49, y51) = k15 * y9 * (y49 + y51)
- Function_for_R70(k70, y25, sig, k71, y26) = k70 * y25 * sig / (1 + k71 * y25 * y26)
- Function_for_Rdeg(deg, modifier, substrate) = deg * modifier * substrate

Parameters
k1 = 0.0005; k2 = 0.0005; k3 = 0.005; k4 = 0.0025; k5 = 0.1; k6 = 0.0025; k7 = 0.0025; k8 = 2.5e-05; k9 = 0.0003; k10 = 0.0005; k11 = 0.0005; k12 = 0.0002
k13 = 0.0005; k14 = 0.0075; k15 = 0.005; k16 = 0.005; k17 = 0.05; k18 = 0.0005; k19 = 0.005; k20 = 0.0005; k21 = 5e-05; k22 = 0.006; k23 = 0.00175; k24 = 0.0225
k25 = 0.000175; k26 = 0.0225; k27 = 0.000175; k28 = 0.0009; k29 = 5e-05; k30 = 0.0025; k31 = 0.000175; k32 = 0.0025; k33 = 0.000175; k34 = 5e-08; k35 = 0.05; k36 = 0.0015
k37 = 5e-05; k38 = 0.001; k39 = 0.005; k40 = 0.002; k41 = 5e-05; k42 = 0.0001; k43 = 0.0005; k44 = 0.0005; k45 = 5e-05; k46 = 0.0025; k47 = 0.0025; k48 = 0.0025
k49 = 0.04; k50 = 0.0025; k51 = 5e-08; k52 = 5e-07; k53 = 5e-05; k54 = 0.01; k55 = 5e-08; k56 = 5e-05; k57 = 0.005; k58 = 5e-05; k59 = 0.0005; k60 = 0.0001
k61 = 0.07; k62 = 0.001; k63 = 0.00094; k64 = 0.02; k65 = 9.5; k66 = 10; k67 = 0.005; k68 = 0.05; k69 = 0.0008; k70 = 6; k71 = 0.004; k72 = 1e-08
k73 = 3; k74 = 0.772; k75 = 1e-05; k76 = 0.0556; k77 = 0.02; k78 = 0.2; k79 = 0.01; k80 = 0.04; k81 = 0.001; k82 = 0.05; k83 = 0.005; k84 = 0.001
k85 = 0.005; k86 = 0.0005; k87 = 1; k88 = 1; k89 = 0.001; k90 = 0.0005; k91 = 0.02; k92 = 0.005; k93 = 0.00125; k94 = 0.00025; k95 = 0.05; k96 = 0.0001
k97 = 0.005; k98 = 0.005; k99 = 0.0002; k100 = 0.1; k101 = 1; k102 = 1; k103 = 0.0225; k104 = 0.000175; k105 = 0.05; k106 = 0.05; k107 = 0.002; k108 = 1e-05
k109 = 0.01; k110 = 1; k111 = 0.001; k112 = 0.01; k113 = 0.001; k114 = 0.0001; k115 = 0.01; k116 = 1; k117 = 1; k118 = 0.01; k119 = 1; k120 = 100
k121 = 1; k122 = 0.005; k123 = 0.01; k124 = 0.01; k125 = 0.005; k126 = 0.005; k127 = 0.005; k128 = 0.001; k129 = 0.3; k130 = 3e-06; k131 = 0.01; k132 = 5e-05
k133 = 0.0005; k134 = 0.01; k135 = 0.005; k136 = 0.005; k137 = 0.03; DNA_damage_signal (DNA damage signal) = 0